Organism: Bacillus subtilis (strain 168)

Member: Quercetin 2,3-dioxygenase, gene qdoI (BSU39980), UniProt P42106, EC 1.13.11.24
  quercetin + O2 = 2-(3,4-dihydroxybenzoyloxy)-4,6-dihydroxybenzoate + CO [RHEA:15381]
  Cofactors: Fe(2+)

Pathway: quercetin degradation (flavonoid metabolism) in Bacillus subtilis (strain 168).
